Class I PI3K pathway
PI3K mutations in breast cancer: prognostic and therapeutic implications. Toru Mukohara. Breast Cancer (Dove Med Press). 2015;7:111-123. PMC4440424, F2

Class I PI3K pathway. RTK activation allows p85 to interact with RTK directly or via adaptor proteins, which recruits PI3K to the membrane. On the cell membrane, inhibitory regulation of p85 to 110 is canceled, and PI3K becomes active as a kinase. Subsequently, PI3K catalyzes the conversion of PIP2 to PIP3. PTEN catalyzes the conversion of PIP3 to PIP2. PIP3 is further recognized by AKT and PDPK1. The connection of PIP3 to PDPK1 and AKT allows the physical interaction of PDPK1 and AKT, which leads to activation of AKT by phosphorylation of the T308 residue. For maximal activation of AKT, phosphorylation of the S473 residue by mTORC2 is required. AKT phosphorylates GSK3, FOXO1, MDM2, BIM, and BAD. AKT also phosphorylates and inactivates TSC2, which subsequently allows RHEB to activate mTORC1.

Automatic matches of the figure's words to Homo sapiens gene names (unchecked): PTEN, GRB2, PDPK1, MTOR, RICTOR, TSC2, RHEB, TSC1, BAD, MDM2, FOXO1
